triptophenolide
Homo sapiens, Comparative Toxicogenomics Database, MeSH C035061

Interactions in context:
- triptophenolide binds to and results in decreased activity of and results in decreased expression of and affects the localization of AR protein (PMID 27994731)
- triptophenolide binds to and results in decreased activity of AR protein mutant form (PMID 27994731)
- triptophenolide inhibits the reaction [Dihydrotestosterone affects the localization of AR protein] (PMID 27994731)
- triptophenolide inhibits the reaction [Dihydrotestosterone results in increased activity of AR protein] (PMID 27994731)
- triptophenolide inhibits the reaction [Dihydrotestosterone results in increased activity of AR protein mutant form] (PMID 27994731)
- triptophenolide inhibits the reaction [Dihydrotestosterone results in increased expression of AR mRNA] (PMID 27994731)
- triptophenolide inhibits the reaction [Dihydrotestosterone results in increased expression of AR mRNA mutant form] (PMID 27994731)

Effects on cell and tissue processes:
- triptophenolide inhibits the reaction [Dihydrotestosterone affects regulation of androgen receptor signaling pathway], in Prostate, Cell Line, Tumor (PMID 27994731)
